Organism: Homo sapiens
Source: CORUM
Cell line: Jurkat T cells
Purification: coimmunoprecipitation
Reference: PMID 9489702

Subunits (5):
- PIK3R1 (phosphoinositide-3-kinase regulatory subunit 1): Phosphatidylinositol 3-kinase regulatory subunit alpha
- LAT (linker for activation of T cells): Linker for activation of T-cells family member 1
- SOS1 (SOS Ras/Rac guanine nucleotide exchange factor 1): Son of sevenless homolog 1
- GRB2 (growth factor receptor bound protein 2): Growth factor receptor-bound protein 2
- PLCG1 (phospholipase C gamma 1): 1-phosphatidylinositol 4,5-bisphosphate phosphodiesterase gamma-1

Complex: LAT-SOS1 multiprotein complex
The authors show that upon tyrosine phosphorylation, LAT binds Grb2, PLC-gamma1, the p85 subunit of PI3K, and other critical signaling molecules. They provide evidence that LAT plays an important role in linking the TCR to cellular activation.
Synonyms: LAT-PLC-gamma-1-p85-GRB2-SOS signaling complex, C305 activated
Functions: cell surface receptor protein tyrosine kinase signaling pathway; phosphatidylinositol-mediated signaling; response to stimulus
